RSPH3 (radial spoke 3 homolog (Chlamydomonas))
Signalling relations curated in SPIKE. Organism: Homo sapiens.

- Interacts with: SMAD3 [PMID 15527767]; SIAH1 (IP) [PMID 16713569]